Organism: Homo sapiens

Steps:

Reaction 1: Defective CYP7B1 does not 7-hydroxylate 25OH-CHOL
Failed reaction: it does not take place, and no products form. Normal inputs: NADPH + O2 + 25OH-CHOL + H+
Takes place in: cytosol
Defective catalyst: CYP7B1 mutants [endoplasmic reticulum membrane], lacking its normal oxysterol 7-alpha-hydroxylase activity
25-hydroxycholesterol 7-alpha-hydroxylase (CYP7B1) normally 7alpha-hydroxylates 25-hydroxycholesterol (25OH-CHOL) to cholest-5-ene-3beta,7alpha,25-triol (CHOL3b,7a,25TRIOL). Defects in CYP7B1 can cause spastic paraplegia 5A, autosomal recessive (SPG5A; MIM:270800), a neurodegenerative disorder characterised by a slow, gradual, progressive weakness and spasticity of the lower limbs (Tsaousidou et al. 2008). Mutations causing SPG5A include S363F, G57R, R417H, F216S, Y275*, F470I, G87V and T297A (Tsaousidou et al. 2008, Schule et al. 2009, Goizet et al. 2009, Arnoldi et al. 2012). Defects in CYP7B1 can also cause congenital bile acid synthesis defect 3 (CBAS3; MIM:613812), a disorder resulting in severe cholestasis, cirrhosis and liver synthetic failure. Hepatic CYP7B1 activity is undetectable (Setchell et al. 1998). A mutation causing CBAS3 is R388* (Setchell et al. 1998).
Where:
  25OH-CHOL = 25-hydroxycholesterol
  CYP7B1 mutants = any of CYP7B1 F216S, CYP7B1 F470I, CYP7B1 G57R, CYP7B1 G87V, CYP7B1 R388*, CYP7B1 R417H, CYP7B1 S363F, CYP7B1 T297A, CYP7B1 Y275*
PMID: 9802883, 21214876, 18855023, 18252231, 19439420

Genes (1): CYP7B1

Pathway: Defective CYP7B1 causes SPG5A and CBAS3
Reactome R-HSA-5579013

Parent pathway: Metabolic disorders of biological oxidation enzymes

Bile acids are synthesised from cholesterol via two pathways - a classic neutral pathway involving cholesterol 7-alpha-hydroxylase (CYP7A1), and an acidic pathway involving 25-hydroxycholesterol 7-alpha-hydroxylase (CYP7B1). Defects in CYP7B1 can cause spastic paraplegia 5A (SPG5A), a neurodegenerative disorder characterised by a slow, gradual, progressive weakness and spasticity of the lower limbs (Tsaousidou et al. 2008). Defects in CYP7B1 can also cause Congenital bile acid synthesis defect 3 (CBAS3; MIM:613812), a disorder resulting in severe cholestasis, cirrhosis and liver synthetic failure. Hepatic CYP7B1 activity is undetectable (Setchell et al. 1998).
PMID: 9802883, 18252231